Proteasomal Pup-dependent pathway in Pseudarthrobacter chlorophenolicus (strain ATCC 700700 / DSM 12829 / CIP 107037 / JCM 12360 / KCTC 9906 / NCIMB 13794 / A6) (Arthrobacter chlorophenolicus)

Class: Protein degradation

Member: Proteasome-associated ATPase, gene arc (Achl_1916), UniProt B8H8L3
  Function: ATPase which is responsible for recognizing, binding, unfolding and translocation of pupylated proteins into the bacterial 20S proteasome core particle. May be essential for opening the gate of the 20S proteasome via an interaction with its C-terminus, thereby allowing substrate entry and access to the site of proteolysis. Thus, the C-termini of the proteasomal ATPase may function like a 'key in a lock' to induce gate opening and therefore regulate proteolysis.
  Evidence for the pathway: by sequence model
Member: Pup--protein ligase, gene pafA (Achl_1921), UniProt B8H8L8, EC 6.3.1.19
  ATP + [prokaryotic ubiquitin-like protein]-L-glutamate + [protein]-L-lysine = ADP + phosphate + N(6)-([prokaryotic ubiquitin-like protein]-gamma-L-glutamyl)-[protein]-L-lysine.
  Function: Catalyzes the covalent attachment of the prokaryotic ubiquitin-like protein modifier Pup to the proteasomal substrate proteins, thereby targeting them for proteasomal degradation. This tagging system is termed pupylation. The ligation reaction involves the side-chain carboxylate of the C-terminal glutamate of Pup and the side-chain amino group of a substrate lysine.
  Evidence for the pathway: by sequence model
Member: Proteasome subunit alpha, gene prcA (Achl_1920), UniProt B8H8L7
  Regulation: The formation of the proteasomal ATPase ARC-20S proteasome complex, likely via the docking of the C-termini of ARC into the intersubunit pockets in the alpha-rings, may trigger opening of the gate for substrate entry. Interconversion between the open-gate and close-gate conformations leads to a dynamic regulation of the 20S proteasome proteolysis activity.
  Location: Cytoplasm
  Function: Component of the proteasome core, a large protease complex with broad specificity involved in protein degradation.
  Evidence for the pathway: by sequence model
Member: Proteasome subunit beta, gene prcB (Achl_1919), UniProt B8H8L6, EC 3.4.25.1
  Cleavage of peptide bonds with very broad specificity.
  Regulation: The formation of the proteasomal ATPase ARC-20S proteasome complex, likely via the docking of the C-termini of ARC into the intersubunit pockets in the alpha-rings, may trigger opening of the gate for substrate entry. Interconversion between the open-gate and close-gate conformations leads to a dynamic regulation of the 20S proteasome proteolysis activity.
  Location: Cytoplasm
  Evidence for the pathway: by sequence model
Member: Prokaryotic ubiquitin-like protein Pup, gene pup (Achl_1918), UniProt B8H8L5
  Function: Protein modifier that is covalently attached to lysine residues of substrate proteins, thereby targeting them for proteasomal degradation. The tagging system is termed pupylation.
  Evidence for the pathway: by sequence model
